# glucose 1-dehydrogenase
KEGG ortholog K00034
Symbol: gdh
EC: 1.1.1.47

## Reactions catalysed
* beta-D-Glucose + NAD+ <=> D-Glucono-1,5-lactone + NADH + H+ (R01520)
* beta-D-Glucose + NADP+ <=> D-Glucono-1,5-lactone + NADPH + H+ (R01521)

## Pathways
* Pentose phosphate pathway (map00030)
* Metabolic pathways (map01100)
* Microbial metabolism in diverse environments (map01120)
* Carbon metabolism (map01200)

## Functional classification
* Enzymes > 1. Oxidoreductases > 1.1  Acting on the CH-OH group of donors > 1.1.1  With NAD+ or NADP+ as acceptor > 1.1.1.47  glucose 1-dehydrogenase [NAD(P)+]

## Genes in model organisms
* Bacillus subtilis subsp. subtilis 168: ycdF, gdh
* Synechocystis sp. PCC 6803: gdh

## Cross-references
* COG: COG1028
* GO: 0047936

## References
* Lampel KA et al. Characterization of the developmentally regulated Bacillus subtilis glucose dehydrogenase gene. J Bacteriol 166:238-43 (1986) PMID:3082854
